DE genes are significantly overrepresented in the Toll-like receptor signaling pathway
Whole-genome expression analyses of type 2 diabetes in human skin reveal altered immune function and burden of infection. Chun Wu, et al. Oncotarget. 2017 May 23;8(21):34601-34609. PMC5470994, F3

(A) DE genes are significantly overrepresented in the Toll-like receptor signaling pathway. Pathview is used to visualize gene expression changes. Color key indicates log2 fold change. Up-regulated genes appear in red, and down-regulated genes appear in green. (B) Genes in the Measles pathway show a concordant up-regulation in T2DM. Pathview is used to visualize gene expression changes. Color key indicates log2 fold change. Up-regulated genes appear in red, and down-regulated genes appear in green.

Automatic matches of the figure's words to Homo sapiens gene names (unchecked): LIPE, TNF, 100187907, TOLLIP, CHUK, TAB2, TRA, FOS, CTSK, MSN, CD209, FYN, DOK1, CD46, IL13, IL4, CBLB, CD3D, AKT1, PIK3CA, CD28, IL2, STAT3, JAK1, TBK1, MAVS, IRF3, IFIH1, IFNA1, IFNB1, IRF7, NFKB1, IL6, TLR2, IL12A, TH, RACK1, OAS1, STAT1, IRF9, ADAR, MX1, IFNG, CCND1, EIF3H, TP53, TP73, RCHY1, FASLG, FAS, BBC3
